Text mining of the figure suggests these Mus musculus genes: Il1, Cx3cl1, Ccl5

Caption: Capillary-associated microglia as potential regulators across vascular-related brain diseases. This conceptual schematic summarizes how capillary-associated microglia (CAMs) may engage distinct signaling modules at the capillary interface across four disease contexts. In neurodegenerative diseases, pathological protein accumulation (Aβ/α-syn) is associated with reduced P2Y12R signaling and impaired clearance of Aβ/α-syn, together with increased inflammasome activation (NLRP3↑), reduced vasoactive mediators (CO/adenosine↓), impaired neurovascular coupling (NVC↓), blood–brain barrier leakage (BBB leak↑), and decreased cerebral blood flow (CBF↓). In cerebral hypoperfusion-related disorders, purinergic cues (ATP) and vasoactive signaling (adenosine/CO) are linked to dilation responses, whereas vascular damage and inflammatory mediators (IL-1β/TNF-α) coincide with immune-cell recruitment, lipid droplet accumulation, BBB dysfunction, and reduced microvessel density (↓). In infectious neurovascular diseases, pathogen-associated molecular patterns (PAMPs) and chemokines (e.g., CCL5) activate innate immune pathways (TLRs↑; cGAS–STING↑), elevating inflammatory effectors (IL-1β, TNF-α, ROS) that contribute to BBB leakage and impaired autoregulation. In metabolic neurovascular diseases, hyperglycemia/hyperlipidemia and AngII–AT1 signaling (↑), together with CX3CL1-related cues, converge on inflammatory outputs (IL-1β/TNF-α/ROS) and are associated with BBB leakage, capillary constriction, synapse loss, and white-matter injury. Solid arrows indicate the proposed direction of influence/association among stimuli, CAM-linked pathways, and vascular outcomes; upward and downward arrows denote relative increases or decreases as depicted. Aβ, amyloid-β; α-syn, alpha-synuclein; AngII, angiotensin II; AT1, angiotensin II type 1 receptor; ATP, adenosine triphosphate; BBB, blood–brain barrier; CBF, cerebral blood flow; CCL5, C-C motif chemokine ligand 5; cGAS–STING, cyclic GMP–AMP synthase–stimulator of interferon genes pathway; CO, carbon monoxide; CX3CL1, C-X3-C motif chemokine ligand 1; IL-1β, interleukin-1 beta; NLRP3, NOD-like receptor family pyrin domain-containing 3; NVC, neurovascular coupling; P2Y12R, purinergic receptor P2Y12; PAMPs, pathogen-associated molecular patterns; ROS, reactive oxygen species; TLRs, Toll-like receptors; TNF-α, tumor necrosis factor alpha
Paper: Capillary-Associated Microglia in Neurovascular Coupling: Localization, Mechanisms, and Disease Implications. Haofan Lu, et al. J Neuroinflammation. 2026;23(NA). PMC12997992, F3
Pathway figure: Capillary-associated microglia as potential regulators across vascular-related brain diseases
